Organism: Saccharomyces cerevisiae S288C
Source: Gene Ontology annotations (SGD)

Activated targets (6):
- AYR1 (S000001386), acylglycerone-phosphate reductase: target of DNA-binding transcription factor activity, RNA polymerase II-specific, direct assay, PMID 27637775; target of DNA-binding transcription factor activity, RNA polymerase II-specific, mutant phenotype, PMID 27637775; target of positive regulation of transcription by RNA polymerase II, genetic interaction, PMID 27637775
- TPS1 (S000000330), alpha,alpha-trehalose-phosphate synthase (UDP-forming) TPS1: target of positive regulation of transcription by RNA polymerase II, genetic interaction, during or as part of cellular response to heat, PMID 20398213
- CTT1 (S000003320), catalase T: target of positive regulation of transcription by RNA polymerase II, genetic interaction, during or as part of cellular response to heat, PMID 20398213
- ALD3 (S000004779), aldehyde dehydrogenase (NAD(+)) ALD3: target of positive regulation of transcription by RNA polymerase II, genetic interaction, during or as part of cellular response to heat, PMID 20398213
- PNS1 (S000005687), Pns1p: target of positive regulation of transcription by RNA polymerase II, genetic interaction, during or as part of cellular response to heat, PMID 20398213
- AMS1 (S000003124), alpha-mannosidase: target of positive regulation of transcription by RNA polymerase II, genetic interaction, during or as part of cellular response to nitrogen starvation, PMID 26947009; target of positive regulation of transcription by RNA polymerase II, genetic interaction, during or as part of cellular response to glucose starvation, PMID 26947009

Targets with no stated sign (5):
- PHM8 (S000000839), bifunctional nucleotidase/lysophosphatidic acid phosphatase: target of DNA-binding transcription factor activity, RNA polymerase II-specific, direct assay, PMID 23435728
- YHR022C (S000001064), uncharacterized protein: target of DNA-binding transcription factor activity, RNA polymerase II-specific, direct assay, PMID 23435728
- PDR15 (S000002814), ATP-binding cassette multidrug transporter PDR15: target of DNA-binding transcription factor activity, RNA polymerase II-specific, direct assay, PMID 23435728
- AQY1 (S000006396), Aqy1p: target of DNA-binding transcription factor activity, RNA polymerase II-specific, direct assay, PMID 23435728
- GRE1 (S000006144), Gre1p: target of DNA-binding transcription factor activity, RNA polymerase II-specific, direct assay, PMID 23435728

Regulon: MSN4 regulon
Regulator gene: S000001545, stress-responsive transcriptional activator MSN4
